Organism: Homo sapiens

Regulation collected from pathway and interaction resources:
SUN1 (SUN domain-containing protein 1) activates [this gene product] [SIGNOR; PMID 33015044]
AR (Androgen receptor) regulates transcription of [this gene product] [HTRIdb; PMID 20610535]

Intercellular roles and location: intracellular

Target: TERB1
Identifier: Q8NA31
Protein name: Telomere repeats-binding bouquet formation protein 1